Organism: Bos taurus
Type: enzyme
General function: Involved in nucleic acid binding

Associated metabolites:
trans-Aconitic acid; Zinc

Protein: ZC3H10 protein (gene ZC3H10, UniProt A5D7H8, BMDBP01692)